Binding, Tubulin leads to Altered, Chromosome number
Key event relationship 724, AOP-Wiki
Upstream event: Binding, Tubulin
Downstream event: Altered, Chromosome number

Taxa (evidence): Homo sapiens (moderate), mouse (high), rat (moderate)
Life stages: All life stages (moderate)
Sex: Mixed (high)

Part of:
- Chemical binding to tubulin in oocytes leading to aneuploid offspring (AOP 106)

Description:
In this KER, chemicals that bind to tubulin indirectly lead to altered chromosome numbers. This is because tubulin binding by chemicals interferes with tubulin polymerization leading to microtubule depolymerization, abnormal spindle structure/morphology and subsequent chromosome mis-segregation. The relationship is indirect because there are no studies that have measured all KEs leading up to the AO. However, as described in more details below, there are plenty of studies showing that exposure to spindle poisons induces aneuploidy in female germ cells. This relationship has been shown in vitro and in vivo, and in somatic cells as well as in germ cells.

Weight of evidence:
Strong.

Biological plausibility:
Accurate chromosome segregation requires the temporally regulated and coordinated interaction of many cellular components including protein kinases and phosphatases, topoisomerases, the anaphase-promoting complex (APC), proteasomes, mitotic and meiotic spindle, centrosomes and kinetochores [Orr et al., 2015]. Disruption of any of these processes by chemicals can potentially result in aneuploidy [Parry et al., 2002]. There is extensive knowledge of cellular processes associated with chromosome segregation in both somatic cells [Collin et al., 2013; London et al., 2014; Musacchio, 2015] and germ cells [Polanski, 2013; Touati and Wassmann, 2016; Bennabi et al., 2016]. Although many of these cellular components and processes are shared between somatic cells and germ cells, there are features that are unique to germ cells, in general, and female germ cells specifically [Hunt and Hassold, 2002; Webster and Schuh, 2017].
Unique to germ cells are the processes that take place during the first meiotic division when homologous chromosomes must segregate to opposite poles of the cell. Homologous chromosome segregation is possible because they are paired in bivalents physically attached at chiasmata and the sister kinetochores of each chromosome are held together by complexes of cohesion proteins, behaving as a unique monooriented structure with respect to spindle microtubules [reviewed by Eichenlaub-Ritter, 2012]. This is at variance with the second meiotic division and mitotic division when segregation involves the two sister chromatids of each chromosome. Different mechanisms have been proposed to cause aneuploidy in germ cells, including: (1) nondisjunction of homologous chromosomes; (2) premature separation of homologous chromosomes or sister chromatids; and (3) recombination defects [Nagaoka et al., 2012; Zelazowski et al., 2017]. Each of these mechanisms interacts and contributes to the genesis of aneuploidy through a complex interplay of molecular and cellular events [Nagaoka et al., 2012]. Unique to female germ cells is also the formation of the meiotic spindle in the absence of centrioles, as described before, and the reduced stringency of the SAC that allows progression of meiosis even in the presence of misaligned chromosomes, and the long time that oocytes are arrested at the end of meiotic prophase with possible progressive degradation of cohesion proteins [Hunt and Hassold, 2002; Nagaoka et al., 2012; Webster and Schuh, 2017].
This KER indirectly links chemical binding to tubulin to aneuploidy. A diverse array of chemical agents are well established to induce aneuploidy, with the majority of these agents operating through binding to tubulin to impair spindle function, chromosome dynamics and ultimately segregation [reviewed in Parry et al., 2002; and in Pacchierotti and Eichenlaub-Ritter, 2011]. However, an extensive amount of work in this field has focused on gametes thus, we focus on chemically-induced aneuploidy in germ cells. For a summary of chemically-induced aneuploidy in somatic cells the reader is referred to a few key reviews [e.g., Adler, 1993; Leopardi et al., 1993; Aardema et al., 1998].
There is extensive evidence in mammalian models that chemicals can induce aneuploidy by interfering with the proper functioning of the meiotic spindle and other aspects of chromosome segregation. The aneugenic activity of microtubule disrupting agents was also recently demonstrated using a Caenorhabditis elegans screening platform for the rapid assessment of chemical effects on germline function [Allard et al., 2013]. About 20 chemicals have been shown to induce aneuploidy in mammalian oocytes in vivo and the majority of these chemicals are tubulin binders (i.e., they interfere with microtubule dynamics through tubulin binding during meiosis) [Mailhes and Marchetti, 1994, 2005; Pacchierotti and Eichenlaub-Ritter, 2011]. Collectively, these studies suggest that the main window for the induction of aneuploidy in oocytes is restricted to the periovulation period with a peak of sensitivity around the resumption of meiosis and the induction of ovulation. Depending on dose and time, spindle inhibitors can induce aneuploidy in almost 100% of oocytes [reviewed in Mailhes and Marchetti, 2005], suggesting that the disruption of microtubule and spindle dynamics is a very sensitive target for the induction of aneuploidy in female germ cells. Although the majority of the available studies investigated the induction of aneuploidy during meiosis I, there is evidence that the two meiotic divisions have similar sensitivity to chemically-induced aneuploidy [Marchetti et al., 1996].

Empirical evidence:
The effects of potential aneuploidy-inducing agents on microtubule assembly in vitro has been investigated by Brunner et al. [1991] and Wallin and Hartely-Asp [1993]. These authors explored the potency of 10 chemicals in binding tubulin relative to colchicine, and reported that there is a good correlation between the efficiency of these chemicals to interfere with microtubule assembly and their known aneugenic potential.
The evidence that colchicine and other chemicals that bind to tubulin induce aneuploidy in rodent oocytes is very strong [reviewed in Mailhes and Marchetti, 1994, 2005]. Most of the data with colchicine have been collected in mice [Tease and Fisher, 1986; Mailhes and Yuan, 1987; Mailhes et al., 1988; Mailhes et al., 1990], but evidence for colchicine-induced aneuploidy is also available in Chinese hamster [Sugawara and Mikamo, 1980] and Djungarian hamster [Hummler and Hansmann, 1985] oocytes (Supplementary Table 1). Specifically, intraperitoneal injection of 0.25 mg/kg bw colchicine before the onset of the first meiotic spindle formation increases the frequency of hyperhaploid metaphase II oocytes from 0.4 to 11.2% in mice [Tease and Fisher, 1986]. In addition, the percentage of hyperhaploid mouse oocytes induced by 0.2 mg/kg bw colchicine varies as a function of injection time [Mailhes and Yuan, 1987], with a maximum effect (10-fold increase over control level) at the time of spindle assembly (around 12 hr before ovulation). However, statistically significant effects were also reported up to 4 hr before and after this period of maximum sensitivity.
In Chinese hamsters, a single intraperitoneal injection of 3 mg/kg bw colchicine induced a 10-fold increase of hyperhaploid oocytes (from 0.8 in the control to 8.6% in the exposed group) [Sugawara and Mikamo, 1980]. Similarly, a statistically significant increase from 3.5 to 11.7% hyperhaploid oocytes was observed in Djungarian hamsters [Hummler and Hansmann, 1985]. Interestingly, the experiment with Chinese hamsters was carried out under natural ovulation conditions, i.e. without the use of exogenous hormones applied in all other studies to synchronize the oestrus cycle and increase the number of oocytes ovulated by each female. This provides experimental evidence for the lack of influence of superovulation on the aneugenic effects of colchicine. It should be noted that the same levels of meiotic arrest and aneuploidy were induced in hamsters by a dose 10 times higher than in mice. Indeed, Midgley et al. showed that hamster cells were more resistant to colchicine than mouse and human cells [Midgley et al., 1959]. While these results suggest that species-specific differences may exist in the sensitivity of oocytes to the aneugenic effects of colchicine, the consistent positive findings across species provide strong evidence to support the causal relationship between colchicine binding to tubulin and induction of aneuploidy.
Studies by Mailhes and coworkers in mice describe a dose-effect relationship for the induction of aneuploid oocytes by intraperitoneal injection of colchicine between 0.1 and 0.4 mg/kg bw [Mailhes et al., 1988; Mailhes et al., 1990], demonstrating that as the incidence of tubulin binding by colchine increases, so does the incidence of aneuploidy. Doses of 0.5 mg/kg bw and higher resulted in the arrest of all mouse oocytes at the metaphase I stage. The results for 0.2 mg/kg bw confirmed the 10-fold increase over controls reported in a previous study [Mailhes and Yuan, 1987]. At 0.3 and 0.4 mg/kg bw, the percentages of hyperhaploid oocytes increased, reaching 20.8 and 23.5%, respectively. Interestingly, no significant increase was caused by 0.1 mg/kg bw colchicine, suggesting that a threshold exists for colchicine-induced aneuploidy in mouse oocytes. The presence of a threshold for the induction of aneuploidy by tubulin binders is broadly accepted in somatic cells as well [Cammerer et al., 2010; Elhajouji et al., 2011].
The hypothesis that a certain level of tubulin damage is needed to impair spindle function is in agreement with the observation that at higher doses the “severity” of the aneugenic effect increases, with more oocytes containing not one but several supernumerary chromosomes [Mailhes et al., 1988; Mailhes et al., 1990]. Mailhes and coworkers also compared the dose-effect relationships for oocyte aneuploidy induction after intraperitoneal and oral colchicine administration [Mailhes et al., 1990]. Not surprisingly, due to the reduced bioavailability of the compound using this route, they showed that ten times higher oral doses of colchicine are needed to induce about the same level of effect induced by intraperitoneal injection. Also after oral treatment, there is a No Observed Effect Dose, corresponding, in this case, to 1 mg/kg bw. An effectiveness ratio of 10 between the two administration routes also occurs for the induction of metaphase I blocked oocytes.
Overall, about 20 chemicals have been shown to induce aneuploidy in mammalian oocytes. The majority of these chemicals are spindle poisons that are known to bind to microtubules and interact with tubulin in a manner analogous to colchicine. Data on the induction of aneuploidy in oocytes after exposure to these chemicals is reviewed in Mailhes and Marchetti [1994, 2005] and Marchetti et al. [2016].

Uncertainties and inconsistencies:
We are not aware of any chemical that bind to tubulin and does not cause aneuploidy, providing that a high enough dose/concentration was tested.

Known modulating factors:
As described above, time of exposure with respect to ovulation is a modulating factor.

Quantitative understanding:
Although quantitative models have not been developed, the qualitative relationship is described above. In vivo studies indicate that timing prior to meiotic division must be carefully considered because of the different half lives of the chemicals bound to tubulin. Depending on dose and time, chemicals that bind to tubulin can induce aneuploidy in almost 100% of oocytes [Mailhes and Marchetti, 2005], suggesting that the disruption of microtubule and spindle dynamics is a very sensitive target for the induction of aneuploidy in female germ cells.

Response-response relationship:
It is difficult to compare the response-response relationship between these two KEs, as binding to tubuline (KEupstream) is generally measured in an acellular system or in vitro, while altered chromosome nubmer (KEdownstream) is measured in vivo. However, Brunner et al. [1991] and Wallin and Hartely-Asp [1993] analyzing the ability of 10 chemicals to interfere with microtubule assembly reported that there is a good correlation between the efficiency of microtubule assembly interference and the anuegenic potential of each chemical. That is, chemicals that interfered with microtubule assembly at low concentrations are strong aneugens (eg, colchicine, vinblastine); while chemicals that did not affect the steady state of microtubule assembly do not induced aneuploidy or are very weak inducers (eg, diazepam, cadmium chloride).

Time scale:
Binding to tubulin is occurring on the time scale seconds (acellular systems) and minutes (in vitro). In vivo, the time-scale is determined by the route of administration and the ADME characteristics of the chemical. For the induction of aneuploidy, chemical binding to tubulin must occur within a short time range before the completion of the first meiotic division. Mailhes and Yuan [1987] showed that the induction of aneuploid oocytes following exposure to colchicine is maximum when administered 12 hr before ovulation and is reduced when given more or less than 12 hours.

Feedback loops:
No known feedback loops.

Taxonomic applicability:
Data for this KER are available in vitro and in vivo, and in a variety of mammalian species including humans.

References:
Aardema MJ, Albertini S, Arni P, Henderson LM, Kirsch-Volders M, Mackay JM, Sarrif AM, Stringer DA, Taalman RD. 1998. Aneuploidy: a report of an ECETOC task force. Mutat Res 410:3-79.
Adler ID. 1993. Synopsis of the in vivo results obtained with the 10 known or suspected aneugens tested in teh CEC collaborative study. Mutat Res 287:131-137.
Allard P, Kleinstreuer NC, Knudsen TB, Colaiacovo MP. 2013. A C. elegans screening platform for the rapid assessment of chemical disruption of germline function. Environ Health Perspect 121:717–724.
Bennabi I, Terret ME, Verlhac MH. 2016. Meiotic spindle assembly and chromosome segregation in oocytes. J Cell Biol 215:611-619.
Brunner M, Albertini S, Würgler FE. 1991. Effects of 10 known or suspected spindle poisons in the in vitro porcine brain tubulin assembly assay. Mutagen 6:65-70.
Cammerer Z, Schumacher MM, Kirsch-Volders M, Suter W, Elhajouji A. 2010. Flow cytometry peripheral blood micronucleus test in vivo: determination of potential threshold for aneuploidy induced by spindle poisons. Environ Mol Mutagen 51:278-284.
Collin P, Nashchekina O, Walker R, Pines J. 2013. The spindle assembly checkpoint works like a rheostat rather than a toggle switch. Nat Cell Biol 15:1378–1385.
Eichenlaub-Ritter U. 2012. Female meiosis and beyond: more questions than answers? Reprod Biomed Online 24:589-590.
Elhajouji A, Lukamowicz M, Cammerer Z, Kirsch-Volders M. 2011. Potential thresholds for genotoxic effects by micronucleus scoring. Mutagenesis 26:199-204.
Hassold T, Hall H, Hunt P. 2007. The origin of human aneuploidy: Where we have been, where we are going. Hum Mol Genet 16: R203–R208.
Hummler E, Hansmann I. 1985. Preferential nondisjunction of specific bivalents in oocytes from Djungarian hamsters (Phodopus sungorus) following colchicine treatment. Cytogenet Cell Genet 39:161–167.
Hunt PA, Hassold TJ. 2002. Sex matters in meiosis. Science 296:2181–2183.
Leopardi P, Zijno A, Bassani B, Pacchierotti F. 1993. In vivo studies on chemically induced aneuploidy in mouse somatic and germinal cells. Mutat Res 287:119-130.
London N, Biggins S. 2014. Signalling dynamics in the spindle checkpoint response. Nat Rev Mol Cell Biol 15:736–747.
Mailhes JB, Marchetti F. 1994. The influence of postovulatory ageing on the retardation of mouse oocyte maturation and chromosome segregation induced by vinblastine. Mutagenesis 9:541–545.
Mailhes JB, Marchetti F. 2005. Mechanisms and chemical induction of aneuploidy in rodent germ cells. Cytogenet Genome Res 111: 384–391.
Mailhes JB, Yuan ZP. 1987. Differential sensitivity of mouse oocytes to colchicine-induced aneuploidy. Environ Mol Mutagen 10:183–188.
Mailhes JB, Preston RJ, Yuan ZP, Payne HS. 1988. Analysis of mouse metaphase II oocytes as an assay for chemically induced aneuploidy. Mutat Res 198:145–152.
Mailhes JB, Yuan ZP, Aardema MJ. 1990. Cytogenetic analysis of mouse oocytes and one-cell zygotes as a potential assay for heritable germ cell aneuploidy. Mutat Res 242:89–100.
Marchetti F, Mailhes JB, Bairnsfather L, Nandy I, London SN. 1996. Dose-response study and threshold estimation of griseofulvininduced aneuploidy during female mouse meiosis I and II. Mutagenesis 11:195–200.
Midgley AR, Pierce B, Dixon FJ. 1959. Nature of colchicine resistance in golden hamster. Science 130:40–41.
Musacchio A. 2015. The molecular biology of spindle assembly checkpoint signaling dynamics. Curr Biol 25:R1002-R1018.
Nagaoka SI, Hodges CA, Albertini DF, Hunt PA. 2011. Oocyte-specific differences in cell-cycle control create an innate susceptibility to meiotic errors. Curr Biol 21:651-657.
Nagaoka SI, Hassold TJ, Hunt PA. 2012. Human aneuploidy: Mechanisms and new insights into an age-old problem. Nat Rev Genet 13:493–504.
Orr B, Godek KM, Compton D. 2015. Aneuploidy. Curr Biol 25:R523-548.
Pacchierotti F, Eichenlaub-Ritter U. 2011. Environmental hazard in the aetiology of somatic and germ cell aneuploidy. Cytogenet Genome Res 133:254-268.
Parry EM, Parry JM, Corso C, Doherty A, Haddad F, Hermine TF, Johnson G, Kayani M, Quick E, Warr T, Williamson J. 2002. Detection and characterization of mechanisms of action of aneugenic chemicals. Mutagenesis 17:509-21.
Polanski Z. 2013. Spindle assembly checkpoint regulation of chromosome segregation in mammalian oocytes. Reprod Fertil Dev 25:472-483
Sugawara S, Mikamo K. 1980. An experimental approach to the analysis of mechanisms of meiotic nondisjunction and anaphase lagging in primary oocytes. Cytogenet Cell Genet 28:251-264.
Tease C, Fisher G. 1986. Oocytes from young and old female mice respond differently to colchicine. Mutat Res 173:31–34.
Touati SA, Wassmann K. 2016. How oocytes try to get it right: spindle checkpoint control in meiosis. Chromosoma 125:321-335.
Wallin M, Hartley-Asp B. 1993. Effects of potential aneuploidy inducing agents on microtubule assembly in vitro. Mutat Res 287:17-22.
Webster A, Schuh M. 2017. Mechanisms of aneuploidy in human eggs. Trends Cell Biol 27:55-68.
Zelazowski MJ, Sandoval M, Paniker L, Hamilton HM, Han J, Gribbell MA, Kang R, Cole F. 2017. Age-Dependent Alterations in Meiotic Recombination Cause Chromosome Segregation Errors in Spermatocytes. Cell 171:601-614